Organism: Mus musculus
Source: PhosphoSitePlus kinase-substrate dataset
Notation: residue and position, then seven residues on each side, with modifiable residues in lower case

Substrates (1):
- Asf1a (anti-silencing function 1A histone chaperone): S166 kLEDAEssNPNLQSL (in vivo)

Kinase: Tlk2 (tousled-like kinase 2 (Arabidopsis))
